Reaction: PMF [side 1] + nitrate [side 2] = PMF [side 2] + nitrate [side 1]
Mass and charge balanced. Transport between compartments.

The same reaction in each source database:
- BiGG: H+ [cytosol] + Nitrate [extracellular] = Nitrate [cytosol] + H+ [extracellular]
- ModelSEED: H+ [outside] + Nitrate [inside] = H+ [inside] + Nitrate [outside]

Names: Nitrate transport in via proton symport; NO3t3; nitratetransportoutviaprotonantiport; TR_met999_c_v_met1068_v_c

Source identifiers: BiGG NO3t3, ModelSEED rxn10977, ModelSEED rxn33368
MetaNetX MNXR101994
